MNXR179141: Phosphatidylethanolamine N-methyltransferase

Reaction: S-adenosyl-L-homocysteine + phosphatidyl-N-methylethanolamine = S-adenosyl-L-methionine + psetha_BS
Not balanced or not checked.
Compounds:
- S-adenosyl-L-homocysteine (MNXM1102167; chebi:57856), C14H20N6O5S, charge 0, SMILES NC1=NC=NC2=C1N=CN2[C@@H]1O[C@H](CSCC[C@H]([NH3+])C(=O)[O-])[C@@H](O)[C@H]1O
- phosphatidyl-N-methylethanolamine (MNXM741386; chebi:15958), C8H14NO8P*2, charge 0, SMILES [*]C(=O)OCC(COP(=O)(O)OCCNC)OC([*])=O
- S-adenosyl-L-methionine (MNXM1363767; chebi:59789), C15H23N6O5S, charge 1, SMILES C[S+](CC[C@H]([NH3+])C(=O)[O-])C[C@H]1O[C@@H](N2C=NC3=C2N=CN=C3N)[C@H](O)[C@@H]1O
- psetha_BS (MNXM680908; seedM:cpd29688)

The same reaction in each source database:
- ModelSEED rxn30099 (Phosphatidylethanolamine N-methyltransferase; CHO2): S-Adenosyl-L-methionine + psetha_BS = S-Adenosyl-homocysteine + H+ + Phosphatidyl-N-methylethanolamine
